MLT transport in Acinetobacter baumannii ATCC 19606 = CIP 70.34 = JCM 6841
Subsystem of Curated model of A. baumannii ATCC 19606 (BioModels MODEL2406250008), a genome-scale metabolic model of Acinetobacter baumannii ATCC 19606 = CIP 70.34 = JCM 6841. It holds 1 reaction.

1. Maltose ABC transporter (R767)
   External Maltose [extracellular] + ATP [cytoplasm] → Maltose [cytoplasm] + ADP [cytoplasm] + Orthophosphate [cytoplasm]